RPS10: innate immunity interactions
Curated in InnateDB. Organism: Homo sapiens.

- APP interacts with RPS10 (physical association). protein array, PMID 21832049
- RNF2 interacts with RPS10 (physical association). anti bait coimmunoprecipitation, epithelial cell, prostate gland, PMID 24457600; affinity chromatography technology, PMID 24457600